6 reactions in ModelSEED biochemistry, ordered through shared intermediates.

1. rxn17228 | phycoerythrobilin:ferredoxin oxidoreductase | (3Z)-Phycoerythrobilin + Oxidized-ferredoxins <=> 2 H+ + 15,16-Dihydrobiliverdin + Reduced-ferredoxins | EC 1.3.7.3
2. rxn17227 | 15,16-dihydrobiliverdin:ferredoxin oxidoreductase | 15,16-Dihydrobiliverdin <=> Biliverdin + Reduced-ferredoxins | EC 1.3.7.2
3. rxn42901 | unnamed reaction | 3 O2 + Heme + 9 H+ + 6 Reduced-ferredoxins <=> 3 H2O + CO + Biliverdin + Fe+2 + 6 Oxidized-ferredoxins | EC 1.14.15.20
4. rxn43510 | unnamed reaction | (3Z)-Phycoerythrobilin + 2 Oxidized-ferredoxins <=> 2 H+ + 15,16-Dihydrobiliverdin + 2 Reduced-ferredoxins | EC 1.3.7.3
5. rxn44868 | unnamed reaction | 15,16-Dihydrobiliverdin + 2 Oxidized-ferredoxins <=> 2 H+ + Biliverdin + 2 Reduced-ferredoxins | EC 1.3.7.2
6. rxn46726 | unnamed reaction | (3Z)-Phycoerythrobilin <=> (2R,3E)-phycoerythrobilin | dG'0 0.0 +/- 0.0 kcal/mol (eQuilibrator)

The MetaCyc pathway above is phycoerythrobilin biosynthesis I.
Classes: Cofactor, Prosthetic Group, Electron Carrier, and Vitamin Biosynthesis
Contained in: phycourobilin biosynthesis
Contains: heme degradation II